ARMC8 (armadillo repeat containing 8)
Signalling relations curated in SPIKE. Organism: Homo sapiens.

Interacts with: RNPS1 (Y2H) [PMID 17145710]